regulation of target gene expression by AP-1 ( Toll-like receptor signaling pathway (through ECSIT, MEKK1, MKKs, JNK cascade) )

Organism: Homo sapiens
Source: INOH (Pathway Commons 12) MI0013376

References, PMID: 14665666, 12620219

Steps in order:

1. Binding
Equation: c-JUN_p {phosphorylated at 73, phosphorylated at 63} + target gene {form 3} -> c-jun:target gene complex {form 2}
Location: nucleus
Where:
  c-JUN_p: any of JUN
  target gene {form 3} = complex of TRE/AP-1 element (IGS_0000011) (DNA), coding region (IMR_0100839) (DNA)
  c-jun:target gene complex {form 2} = complex of c-JUN_p {phosphorylated at 63, phosphorylated at 73}, target gene {form 3}
References, PMID: 14665666, 9069263
Follows, from another pathway: JNK cascade ( Toll-like receptor signaling pathway (through ECSIT, MEKK1, MKKs, JNK cascade) )
Followed by: step 2

2. Transcription
Template: coding region (IMR_0100839) (DNA)
Product: transcript (IGS_0000037) (RNA)
Location: nucleus
References, PMID: 14665666, 12620219

Participating genes (4): IGS_0000011, IGS_0000037, IMR_0100839, JUN